L-methionine biosynthesis via salvage pathway in Brevibacillus brevis (strain 47 / JCM 6285 / NBRC 100599)

Class: Amino-acid biosynthesis

Sub-pathway: L-methionine from S-methyl-5-thio-alpha-D-ribose 1-phosphate
Step 4 of 6: 2-hydroxy-3-keto-5-methylthiopentenyl-1-phosphate phosphatase, gene mtnX (BBR47_48910), UniProt C0ZL41, EC 3.1.3.87
  2-hydroxy-5-methylsulfanyl-3-oxopent-1-enyl phosphate + H2O = 1,2-dihydroxy-5-(methylsulfanyl)pent-1-en-3-one + phosphate [RHEA:14481]
  Evidence for the pathway: by sequence model
